A KEGG ortholog group

Functional classification:
  KEGG Orthology (KO) > Not Included in Pathway or Brite > Unclassified: metabolism > Enzymes with EC numbers
  Enzymes > 5. Isomerases > 5.1  Racemases and epimerases > 5.1.3  Acting on carbohydrates and derivatives > 5.1.3.38  this ortholog

This ortholog is D-erythrulose 1-phosphate 3-epimerase.
KEGG ortholog K21909
Symbol: eryC
EC: 5.1.3.38

References:
  Barbier T et al. Erythritol feeds the pentose phosphate pathway via three new isomerases leading to D-erythrose-4-phosphate in Brucella. Proc Natl Acad Sci U S A 111:17815-20 (2014) PMID:25453104
